Pathway: polypeptide chain elongation
Organism: Aspergillus clavatus (strain ATCC 1007 / CBS 513.65 / DSM 816 / NCTC 3887 / NRRL 1 / QM 1276 / 107)

Class: Protein biosynthesis

Member: Elongation factor G, mitochondrial, gene mef1, UniProt A1CHC3
  Location: Mitochondrion
  Function: Mitochondrial GTPase that catalyzes the GTP-dependent ribosomal translocation step during translation elongation. During this step, the ribosome changes from the pre-translocational (PRE) to the post-translocational (POST) state as the newly formed A-site-bound peptidyl-tRNA and P-site-bound deacylated tRNA move to the P and E sites, respectively. Catalyzes the coordinated movement of the two tRNA molecules, the mRNA and conformational changes in the ribosome.
  Evidence for the pathway: by sequence model
